Caption: Figure 1. By targeting multiple pathways, microRNA networks such as miR-17-associated pathway play a key role in regulating stress response of cancer cells. These stresses may come from chemotherapy treatment, lack of blood supply, cell apoptosis and immune attack. To respond to these stresses, miR-17 could mediate drug resistance, angiogenesis, cell survival and immune evasion.
Paper: MicroRNA-regulated stress response in cancer and its clinical implications. Haoran Li, et al. Cell Cycle. 2013 Jul 1;12(13):1983-1984. PMC3737292, F1
Pathway figure: MicroRNA-regulated stress response in cancer and its clinical implications
